YNCE0014W (SGD:S000006696)
Organism: Saccharomyces cerevisiae S288C
Type: Gene Ontology causal activity model

Annotated activities:
- YNCE0014W acts in translational elongation [PMID 9023104]
- YNCE0014W has triplet codon-amino acid adaptor activity [PMID 9023104]
Other statements:
- YNCE0014W (located in cytosol) [PMID 15706032]
- YNCE0014W (located in mitochondrion) [PMID 15706032]